Latanoprost
Organism: Homo sapiens

Receptors in cell-cell communication lists:
PTGFR (Prostaglandin F2-alpha receptor): listed by MetaLinksDB; metabolite binding; score 986; metabolite activation